Pathway figure: KEGG map of photosynthesis-antenna proteins (A) and photosynthetic pathway (B) for Rhododendron delavayi
Paper: Physiological and transcriptomic analysis highlight key metabolic pathways in relation to drought tolerance in Rhododendron delavayi. Yan-Fei Cai, et al. Physiol Mol Biol Plants. 2019 Jul;25(4):991-1008. PMC6656850, F9
Automatic matches of the figure's words to Homo sapiens gene names (unchecked): PNMT, TNFSF14, AIMP1, SS18, PES1, PC, BANF1, BFSP2

Caption: KEGG map of photosynthesis-antenna proteins (A) and photosynthetic pathway (B) for Rhododendron delavayi. Analysis of DEGs in drought-treated samples compared to untreated control. The boxes with red square indicate that corresponding DEGs are down-regulated in drought-treated samples, and the boxes without red square indicate that the expression level of the corresponding genes are not changed, as determined by RNA-seq
